qingdu
Rattus norvegicus, Comparative Toxicogenomics Database, MeSH C528245

Interactions in context:
- qingdu inhibits the reaction [[Thioacetamide co-treated with Galactosamine co-treated with Lipopolysaccharides] results in increased expression of EGFR mRNA] (PMID 36414212)
- qingdu inhibits the reaction [[Thioacetamide co-treated with Galactosamine co-treated with Lipopolysaccharides] results in increased expression of EGFR protein] (PMID 36414212)
- qingdu inhibits the reaction [[Thioacetamide co-treated with Galactosamine co-treated with Lipopolysaccharides] results in increased expression of GPT protein] (PMID 36414212)
- qingdu inhibits the reaction [[Thioacetamide co-treated with Galactosamine co-treated with Lipopolysaccharides] results in increased expression of HP protein] (PMID 36414212)
- qingdu inhibits the reaction [[Thioacetamide co-treated with Galactosamine co-treated with Lipopolysaccharides] results in increased expression of IL6 protein] (PMID 36414212)
- qingdu inhibits the reaction [[Thioacetamide co-treated with Galactosamine co-treated with Lipopolysaccharides] results in decreased expression of MAZ mRNA] (PMID 36414212)
- qingdu inhibits the reaction [[Thioacetamide co-treated with Galactosamine co-treated with Lipopolysaccharides] results in decreased expression of MAZ protein] (PMID 36414212)
- qingdu inhibits the reaction [[Thioacetamide co-treated with Galactosamine co-treated with Lipopolysaccharides] results in increased expression of MIR34C mRNA] (PMID 36414212)
- qingdu inhibits the reaction [[Thioacetamide co-treated with Galactosamine co-treated with Lipopolysaccharides] results in decreased expression of OCLN mRNA] (PMID 36414212)
- qingdu inhibits the reaction [[Thioacetamide co-treated with Galactosamine co-treated with Lipopolysaccharides] results in decreased expression of OCLN protein] (PMID 36414212)
- qingdu inhibits the reaction [[Thioacetamide co-treated with Galactosamine co-treated with Lipopolysaccharides] results in decreased expression of TJP1 mRNA] (PMID 36414212)
- qingdu inhibits the reaction [[Thioacetamide co-treated with Galactosamine co-treated with Lipopolysaccharides] results in decreased expression of TJP1 protein] (PMID 36414212)

Effects on cell and tissue processes:
- qingdu inhibits the reaction [[Thioacetamide co-treated with Galactosamine co-treated with Lipopolysaccharides] results in increased cell population proliferation], in Liver (PMID 36414212)
- qingdu inhibits the reaction [[Thioacetamide co-treated with Galactosamine co-treated with Lipopolysaccharides] results in increased collagen fibril organization], in Liver (PMID 36414212)
- qingdu inhibits the reaction [[[Thioacetamide co-treated with Galactosamine co-treated with Lipopolysaccharides] affects histamine metabolic process] which results in increased abundance of Histamine], in Serum (PMID 36414212)
- qingdu inhibits the reaction [[Thioacetamide co-treated with Galactosamine co-treated with Lipopolysaccharides] results in increased leukocyte migration involved in inflammatory response], in Colon (PMID 36414212)
- qingdu inhibits the reaction [[Thioacetamide co-treated with Galactosamine co-treated with Lipopolysaccharides] results in increased leukocyte migration involved in inflammatory response], in Liver (PMID 36414212)
- qingdu inhibits the reaction [[Thioacetamide co-treated with Galactosamine co-treated with Lipopolysaccharides] results in increased mast cell degranulation], in Colon (PMID 36414212)
- qingdu inhibits the reaction [[Thioacetamide co-treated with Galactosamine co-treated with Lipopolysaccharides] results in decreased mitochondrion organization], in Liver, Mitochondria (PMID 36414212)
- qingdu inhibits the reaction [[Thioacetamide co-treated with Galactosamine co-treated with Lipopolysaccharides] results in increased necrotic cell death], in Liver (PMID 36414212)
- qingdu inhibits the reaction [[Thioacetamide co-treated with Galactosamine co-treated with Lipopolysaccharides] results in increased tight junction disassembly], in Colon (PMID 36414212)
